One subsystem of iECNA114_1301, a genome-scale metabolic model of Escherichia coli NA114: 1 reaction and 1 gene.
The model file names no subsystems; reactions are grouped by the subsystem or pathway that their identifiers have in BiGG, VMH, KEGG or MetaCyc, so a group may be only a fragment of its pathway.

1. Pyruvate dehydrogenase (dihydrolipoamide dehydrogenase) reversible, EC 1.8.1.4
   Dihydrolipoamide C8H17NOS2 + NAD+ -> H+ + Lipoamide C8H15NOS2 + NADH  (cytosol)
   Genes: ECNA114_4219
   Rhea 33059, 33060; KEGG R01698; MetaNetX MNXR100066

Subsystem: TCA cycle